HADHA (hydroxyacyl-CoA dehydrogenase trifunctional multienzyme complex subunit alpha)
Homo sapiens, PhosphoSitePlus regulatory sites

Protein type: ACETYLTRANSFERASE; Acetyltransferase; Amino Acid Metabolism - lysine degradation; Amino Acid Metabolism - tryptophan; Amino Acid Metabolism - valine, leucine and isoleucine degradation; Carbohydrate Metabolism - butanoate; Carbohydrate Metabolism - propanoate; EC 1.1.1.211; EC 4.2.1.17; Lipid Metabolism - fatty acid; Lipid Metabolism - fatty acid elongation in mitochondria; Lipid Metabolism - unsaturated fatty acid biosynthesis; Lyase; Mitochondrial; Other Amino Acids Metabolism - beta-alanine; Oxidoreductase; Secondary Metabolites Metabolism - limonene and pinene degradation
UniProt: P40939

Modified sites with a known effect (7):
- Y271 phosphorylation: LVEKLTAyAMTIPFV | function: intracellular localization | PMID 37424790
- K350 ubiquitylation: YHGQVLCkKNKFGAP | function: protein degradation; ubiquitination | PMID 27457618
- K350 acetylation: YHGQVLCkKNKFGAP | function: protein stabilization | note: 3 sites can be acetylated or ubiquitylated, acetylation blocks ubiquitylation | PMID 27457618
- K383 acetylation: IAQVSVDkGLKTILK | domain 3HCDH_N | function: protein stabilization | note: 3 sites can be acetylated or ubiquitylated, acetylation blocks ubiquitylation | PMID 27457618
- K383 ubiquitylation: IAQVSVDkGLKTILK | domain 3HCDH_N | function: protein degradation; ubiquitination | PMID 27457618
- K406 acetylation: RGQQQVFkGLNDKVK | domain 3HCDH_N | function: protein stabilization | note: 3 sites can be acetylated or ubiquitylated, acetylation blocks ubiquitylation | PMID 27457618
- K406 ubiquitylation: RGQQQVFkGLNDKVK | domain 3HCDH_N | function: protein degradation; ubiquitination | PMID 27457618
